Lysine biosynthesis (pathway)

ModelSEED model template for microbial. Each reaction is followed by the functional roles that bring it into a model.

NAD + Homoisocitrate <=> NADH + CO2 + 2-Oxoadipate (rxn01419; conditional)
  requires: isocitrate---homoisocitrate dehydrogenase (EC 1.1.1.286) OR homoisocitrate dehydrogenase (EC 1.1.1.87)
H2O + N-acetyl-LL-2,6-diaminopimelate <=> Acetate + LL-2,6-Diaminopimelate (rxn01972; conditional)
  requires: N-acetyl-L,L-diaminopimelate deacetylase (EC 3.5.1.47)
LL-2,6-Diaminopimelate <=> meso-2,6-Diaminopimelate (rxn01974; conditional)
  requires: Diaminopimelate epimerase alternative form predicted for S.aureus (EC 5.1.1.7) OR Diaminopimelate epimerase (EC 5.1.1.7)
H+ + meso-2,6-Diaminopimelate => CO2 + L-Lysine (rxn00313; conditional)
  requires: Diaminopimelate decarboxylase (EC 4.1.1.20)
L-Lysine <=> (2R,3R)-3-methylornithine (rxn19159; gapfilling)
H2O + N-Succinyl-L-2,6-diaminopimelate <=> Succinate + LL-2,6-Diaminopimelate (rxn01973; conditional)
  requires: N-succinyl-L,L-diaminopimelate desuccinylase (EC 3.5.1.18)
2-Oxoglutarate + LL-2,6-Diaminopimelate => H2O + L-Glutamate + H+ + tetrahydrodipicolinate (rxn07441; conditional)
  requires: L,L-diaminopimelate aminotransferase (EC 2.6.1.83) OR LL-diaminopimelate aminotransferase (EC 2.6.1.83), predicted alternative
NAD + tetrahydrodipicolinate <=> NADH + H+ + Dihydrodipicolinate (rxn02928; conditional)
  requires: Dihydrodipicolinate reductase (EC 1.3.1.26)
NADP + tetrahydrodipicolinate <=> NADPH + H+ + Dihydrodipicolinate (rxn02929; conditional)
  requires: Dihydrodipicolinate reductase (EC 1.3.1.26)
PPi + alpha-Aminoadipoyl-C6-AMP => ATP + H+ + L-2-Aminoadipate (rxn02224; conditional)
  requires: L-aminoadipate-semialdehyde dehydrogenase small subunit (EC 1.2.1.31) OR L-aminoadipate-semialdehyde dehydrogenase large subunit (EC 1.2.1.31) OR L-aminoadipate-semialdehyde dehydrogenase (EC 1.2.1.31)
ATP + L-2-Aminoadipate + alpha-Aminoadipate carrier protein LysW <=> ADP + Phosphate + H+ + LysW-gamma-L-alpha-aminoadipate (rxn16617; conditional)
ATP + LysW-gamma-L-alpha-aminoadipate <=> ADP + LysW-gamma-L-alpha-aminoadipyl 6-phosphate (rxn16618; conditional)
NADPH + H+ + LysW-gamma-L-alpha-aminoadipyl 6-phosphate => NADP + Phosphate + LysW-gamma-L-alpha-aminoadipate 6-semialdehyde (rxn16619; conditional)
L-Glutamate + LysW-gamma-L-alpha-aminoadipate 6-semialdehyde <=> 2-Oxoglutarate + LysW-gamma-L-lysine (rxn16620; conditional)
2-Oxoglutarate + N-acetyl-LL-2,6-diaminopimelate <=> L-Glutamate + L-2-Acetamido-6-oxopimelate (rxn03086; conditional)
  requires: N-acetyl-L,L-diaminopimelate aminotransferase (EC 2.6.1.-)
H2O + Acetyl-CoA + tetrahydrodipicolinate <=> CoA + L-2-Acetamido-6-oxopimelate (rxn03030; conditional)
  requires: 2,3,4,5-tetrahydropyridine-2,6-dicarboxylate N-acetyltransferase (EC 2.3.1.89)
Homocitrate <=> H2O + cis-Homoaconitate (rxn02466; conditional)
  requires: Homoaconitase small subunit (EC 4.2.1.36) OR Homoaconitase (EC 4.2.1.36) OR Homoaconitase large subunit (EC 4.2.1.36)
Homoisocitrate <=> H2O + cis-Homoaconitate (rxn03034; conditional)
  requires: Homoaconitase small subunit (EC 4.2.1.36) OR Homoaconitase (EC 4.2.1.36) OR Homoaconitase large subunit (EC 4.2.1.36)
(2R,3R)-3-methylglutamyl-5-semialdehyde-N6-lysine => H2O + H+ + Pyrrolysine (rxn23371; gapfilling)
H2O + NADP + meso-2,6-Diaminopimelate <=> NADPH + NH3 + H+ + L-2-Amino-6-oxopimelate (rxn01991; conditional)
  requires: Meso-diaminopimelate D-dehydrogenase (EC 1.4.1.16)
L-2-Amino-6-oxopimelate => H2O + H+ + tetrahydrodipicolinate (rxn03012; spontaneous)
CoA + N-Succinyl-L-2-amino-6-oxopimelate => H2O + Succinyl-CoA + tetrahydrodipicolinate (rxn03031; conditional)
  requires: 2,3,4,5-tetrahydropyridine-2,6-dicarboxylate N-succinyltransferase (EC 2.3.1.117)
2-Oxoglutarate + N-Succinyl-L-2,6-diaminopimelate <=> L-Glutamate + N-Succinyl-L-2-amino-6-oxopimelate (rxn03087; conditional)
  requires: N-succinyl-L,L-diaminopimelate aminotransferase alternative (EC 2.6.1.17) OR N-succinyl-L,L-diaminopimelate aminotransferase (EC 2.6.1.17) OR N-succinyldiaminopimelate aminotransferase (EC 2.6.1.17) OR succinyldiaminopimelate transaminase (EC 2.6.1.17)
ATP + meso-2,6-Diaminopimelate + UDP-N-acetylmuramoyl-L-alanyl-D-glutamate => ADP + Phosphate + H+ + UDP-N-acetylmuramoyl-L-alanyl-D-gamma-glutamyl-meso-2-6-diaminopimelate (rxn02011; conditional)
  requires: UDP-N-acetylmuramoylalanyl-D-glutamate--2,6-diaminopimelate ligase (EC 6.3.2.13)
ATP + Ala-Ala + UDP-N-acetylmuramoyl-L-alanyl-D-gamma-glutamyl-meso-2-6-diaminopimelate => ADP + Phosphate + H+ + UDP-N-acetylmuramoyl-L-alanyl-D-glutamyl-6-carboxy-L-lysyl-D-alanyl- D-alanine (rxn03164; conditional)
  requires: UDP-N-acetylmuramoylalanyl-D-glutamyl-2,6-diaminopimelate--D-alanyl-D-alanine ligase (EC 6.3.2.10)
ATP + Ala-Ala + UDP-N-acetylmuramoyl-L-alanyl-D-gamma-glutamyl-meso-2-6-diaminopimelate <=> ADP + Phosphate + H+ + UDP-N-acetylmuramoyl-L-alanyl-D-glutamyl-6-carboxy-L-lysyl-D-alanyl- D-alanine (rxn03164; gapfilling)
NADPH + H+ + Aminoadip.-S <=> NADP + Allysine + Holo-Lys2 (rxn06675; conditional)
  requires: L-aminoadipate-semialdehyde dehydrogenase small subunit (EC 1.2.1.31) OR L-aminoadipate-semialdehyde dehydrogenase large subunit (EC 1.2.1.31) OR L-aminoadipate-semialdehyde dehydrogenase (EC 1.2.1.31)
alpha-Aminoadipoyl-C6-AMP + Holo-Lys2 => AMP + H+ + Aminoadip.-S (rxn06802; conditional)
  requires: L-aminoadipate-semialdehyde dehydrogenase small subunit (EC 1.2.1.31) OR L-aminoadipate-semialdehyde dehydrogenase large subunit (EC 1.2.1.31) OR L-aminoadipate-semialdehyde dehydrogenase (EC 1.2.1.31)
H2O + LysW-gamma-L-lysine => L-Lysine + alpha-Aminoadipate carrier protein LysW (rxn16621; gapfilling)